MNXR146315: 2'-deoxyadenosine 5'-diphosphate:oxidized-thioredoxin 2'-oxidoreductase

Reaction: ADP (MNXM40333) + Thioredoxin (MNXM741334) = Thioredoxin disulfide (MNXM729077) + dADP (MNXM735047) + H2O (WATER)
Mass and charge balanced.
EC numbers: 1.17.4.1 (ribonucleoside-diphosphate reductase)

The same reaction in each source database:
- KEGG R02017 (2'-deoxyadenosine 5'-diphosphate:oxidized-thioredoxin 2'-oxidoreductase): dADP + Thioredoxin disulfide + H2O <=> Thioredoxin + ADP
